ketosteroid monooxygenase
Rhea reaction RHEA:11700

Enzyme classification: EC 1.14.13.54, ketosteroid monooxygenase
Equation: progesterone + NADPH + O2 + H(+) = testosterone acetate + NADP(+) + H2O
Left side:
- progesterone: CHEBI:17026; formula C21H30O2, charge 0; SMILES CC(=O)[C@H]1CC[C@H]2[C@@H]3CCC4=CC(=O)CC[C@]4(C)[C@H]3CC[C@]12C
- NADPH [NADPH(4−)]: CHEBI:57783; formula C21H26N7O17P3, charge -4; SMILES NC(=O)C1=CN([C@@H]2O[C@H](COP(=O)([O-])OP(=O)([O-])OC[C@H]3O[C@@H](n4cnc5c(N)ncnc54)[C@H](OP(=O)([O-])[O-])[C@@H]3O)[C@@H](O)[C@H]2O)C=CC1
- O2 [dioxygen]: CHEBI:15379; formula O2, charge 0; SMILES O=O
- H(+) [hydron]: CHEBI:15378; formula H, charge 1; SMILES [H+]
Right side:
- testosterone acetate: CHEBI:16524; formula C21H30O3, charge 0; SMILES CC(=O)O[C@H]1CC[C@H]2[C@@H]3CCC4=CC(=O)CC[C@]4(C)[C@H]3CC[C@]12C
- NADP(+) [NADP(3−)]: CHEBI:58349; formula C21H25N7O17P3, charge -3; SMILES NC(=O)c1ccc[n+]([C@@H]2O[C@H](COP(=O)([O-])OP(=O)([O-])OC[C@H]3O[C@@H](n4cnc5c(N)ncnc54)[C@H](OP(=O)([O-])[O-])[C@@H]3O)[C@@H](O)[C@H]2O)c1
- H2O [water]: CHEBI:15377; formula H2O, charge 0; SMILES O
Reaction SMILES (left to right): [H][C@@]12CCC3=CC(=O)CC[C@]3(C)[C@@]1([H])CC[C@]1(C)[C@@H](C(C)=O)CC[C@@]21[H].NC(=O)C1=CN([C@@H]2O[C@H](COP(=O)([O-])OP(=O)([O-])OC[C@H]3O[C@@H](N4C=NC5=C4N=CN=C5N)[C@H](OP(=O)([O-])[O-])[C@@H]3O)[C@@H](O)[C@H]2O)C=CC1.O=O.[H+]>>[H][C@@]12CCC3=CC(=O)CC[C@]3(C)[C@@]1([H])CC[C@]1(C)[C@@H](OC(C)=O)CC[C@@]21[H].NC(=O)C1=CC=C[N+]([C@@H]2O[C@H](COP(=O)([O-])OP(=O)([O-])OC[C@H]3O[C@@H](N4C=NC5=C4N=CN=C5N)[C@H](OP(=O)([O-])[O-])[C@@H]3O)[C@@H](O)[C@H]2O)=C1.[H]O[H]
Status: approved, chemically balanced.
Cross-references: MetaCyc RXN-7817; KEGG R02210

Literature: PMID:3486863, PMID:3486864
